Automatic matches of the figure's words to Homo sapiens gene names (unchecked): LRP6, LGR4, RSPO1, APC, CTNNB1, FHL2, LRP5, MAF, SIK1, MMP2, CRP, GSK3B, CFTR, DOCK4, MMP7

Caption: Modulators for inhibiting tubular EMT and their potential targeted components of Wnt/β-catenin pathway. LRP, lipoprotein receptor-related protein; Dvl, disheveled; GSK3β, glycogen synthase kinase-3β; APC, adenomatous polyposis coli; MAF, 25-O-methylalisol F; AS-IV, Astragaloside IV; ATL-1, Atractylenolide I; SIK1, salt inducible kinase 1; RAGE, receptor of advanced glycation end-products; ERK, extracellular signal-regulated kinase; MMP, matrix metalloproteinase; WISP1, Wnt-inducible signaling pathway protein-1; CRP, C-reactive protein; FKN, fractalkine; RSPO1, R-spondin 1; LGR4, leucine-rich repeat-containing G protein coupled receptor 4; CFTR, cystic fibrosis transmembrane conductance regulator; DOCK4, dedicator of cytokinesis 4; AMPK, AMP-activated protein kinase; FHL2, four and a half LIM domain protein 2.
Paper: Emerging Therapeutic Strategies for Attenuating Tubular EMT and Kidney Fibrosis by Targeting Wnt/β-Catenin Signaling. Lichao Hu, et al. Front Pharmacol. 2021;12:830340. PMC8784548, F1
Pathway figure: Emerging Therapeutic Strategies for Attenuating Tubular EMT and Kidney Fibrosis by Targeting Wnt/Beta-Catenin Signaling
